MNXR132280: reaction in the MetaNetX namespace

Reaction: Receptor-ligand complex (MNXM162321) = Dopamine D1-like receptor (MNXM167660) + (5R)-8-chloro-3-methyl-5-phenyl-1,2,4,5-tetrahydro-3-benzazepin-7-ol (MNXM730056)
Not balanced or not checked.
Compounds:
- Receptor-ligand complex (MNXM162321; sabiorkM:29033)
- Dopamine D1-like receptor (MNXM167660; sabiorkM:29256)
- (5R)-8-chloro-3-methyl-5-phenyl-1,2,4,5-tetrahydro-3-benzazepin-7-ol (MNXM730056; chebi:92798), C17H18ClNO, charge 0, SMILES CN1CCC2=CC(Cl)=C(O)C=C2[C@@H](C2=CC=CC=C2)C1

The same reaction in each source database:
- SABIO-RK 13729: Dopamine D1-like receptor + SCH-23390 = Receptor-ligand complex
